Reaction: 17beta-estradiol 3-O-(beta-D-glucuronate) (MNXM1363992) [side 1] = 17beta-estradiol 3-O-(beta-D-glucuronate) (MNXM1363992) [side 2]
Mass and charge balanced. Transport between compartments.
Compounds:
- 17beta-estradiol 3-O-(beta-D-glucuronate) (MNXM1363992; chebi:136641), C24H31O8, charge -1, SMILES C[C@]12CC[C@@H]3C4=C(C=C(O[C@@H]5O[C@H](C(=O)[O-])[C@@H](O)[C@H](O)[C@H]5O)C=C4)CC[C@H]3[C@@H]1CC[C@@H]2O

The same reaction in each source database:
- BiGG: 17beta-estradiol 3-glucosiduronic acid [endoplasmic reticulum] = 17beta-estradiol 3-glucosiduronic acid [cytosol]
- BiGG: 17beta-estradiol 3-glucosiduronic acid [model boundary] = 17beta-estradiol 3-glucosiduronic acid [extracellular]
- VMH: 17beta-estradiol 3-glucosiduronic acid [extracellular] => 17beta-estradiol 3-glucosiduronic acid [periplasm]
- VMH: 17beta-estradiol 3-glucosiduronic acid [cytosol] => 17beta-estradiol 3-glucosiduronic acid [endoplasmic reticulum]
- VMH: 17beta-estradiol 3-glucosiduronic acid [extracellular] => 17beta-estradiol 3-glucosiduronic acid [cytosol]

Names: Glucuronidated compound transport; Estradiol glucuronide exchange

Source identifiers: BiGG ESTRADIOLGLCtr, BiGG EX_estradiolglc_e, VMH ESTRADIOLGLCtex, VMH ESTRADIOLGLCtr, VMH ESTRADIOLup
MetaNetX MNXR97954
